Reaction: H2O + N-Acetyl-L-asparagine <-> L-Asparagine + Acetate (SABIO-RK)

Escherichia coli: acetylornithine deacetylase (EC 3.5.1.16), argE (P23908). Source: Mechanistic analysis of the argE-encoded N-acetylornithine deacetylase (PMID 10684608).
  N-Acetyl-L-asparagine + H2O => Acetate + L-Asparagine; cofactor Co2+; rate law Michaelis-Menten; recombinant; pH 7, 25 °C; concentration(Co2+) 0.0001 M, concentration(N-Acetyl-L-asparagine) 0 to 0.05 M, kcat 92 ± 6 s^-1, Km(N-Acetyl-L-asparagine) 0.0083 ± 0.0008 M, kcat/Km(N-Acetyl-L-asparagine) 1.1e+04 M^-1 s^-1